igf2bp1 (ZFIN:ZDB-GENE-060929-1258)
GO-CAM causal activity model. Organism: Danio rerio.

Annotated activities:
- igf2bp1 acts causally upstream of or within neural retina development [PMID 26325373]